OptFlux repository model iCyn731: Glyoxylate and dicarboxylate metabolism
Organism: an organism that the file does not name
11 reactions and 16 genes.
The model file names no subsystems; reactions are grouped by the subsystem or pathway that their identifiers have in BiGG, VMH, KEGG or MetaCyc, so a group may be only a fragment of its pathway.

1. D-Ribulose 1,5-bisphosphate carboxy-lyase (dimerizing), EC 4.1.1.39
   D-Ribulose 1,5-bisphosphate + O2 -> 2 H+ + 3-Phosphoglycerate + 2-Phosphoglycolate  (carboxysome)
   Genes: (Cyan7425_3422) and (Cyan7425_3420)

2. 10-Formyltetrahydrofolate amidohydrolase, EC 3.5.1.10
   H2O + 10-Formyltetrahydrofolate -> H+ + Formate + Tetrahydrofolate  (cytosol)
   Genes: Cyan7425_4033

3. glycine synthase, EC 2.1.2.10
   NAD + Tetrahydrofolate + Glycine -> NH3 + NADH + CO2 + 5-10-Methylenetetrahydrofolate  (cytosol)
   Genes: Cyan7425_2036 and Cyan7425_2217 and Cyan7425_5041 and (Cyan7425_2547 or Cyan7425_2037)

4. 4-Hydroxy-2-oxoglutarate glyoxylate-lyase, EC 4.1.3.16
   4-Hydroxy-2-oxoglutarate <-> Pyruvate + Glyoxalate  (cytosol)
   Genes: Cyan7425_4279

5. glycolaldehyde:NAD+ oxidoreductase, EC 1.2.1.21
   H2O + NAD + Glycolaldehyde -> NADH + 2 H+ + Glycolate  (cytosol)
   Genes: Cyan7425_1966

6. (S)-2-Hydroxy-acid:oxygen 2-oxidoreductase, EC 1.1.3.15
   O2 + Glycolate -> H2O2 + Glyoxalate  (cytosol)
   Genes: Cyan7425_3390 and Cyan7425_3389 and Cyan7425_0558

7. Glycolate:NAD+ oxidoreductase, EC 1.1.3.15
   NAD + Glycolate -> NADH + H+ + Glyoxalate  (cytosol)
   Genes: Cyan7425_3390 and Cyan7425_3389 and Cyan7425_0558

8. L-Glutamate:ferredoxin oxidoreductase (transaminating), EC 1.4.7.1
   2-Oxoglutarate + 2 H+ + L-Glutamine + 2 Reduced ferredoxin -> 2 L-Glutamate + 2 Oxidized ferredoxin  (cytosol)
   Genes: Cyan7425_0526

9. hydrogen-peroxide:hydrogen-peroxide oxidoreductase, EC 1.11.1.6
   2 H2O2 -> 2 H2O + O2  (cytosol)
   Genes: Cyan7425_1600

10. (R)-3-Hydroxybutanoyl-CoA:NADP+ oxidoreductase, EC 1.1.1.36
   NADP + (R)-3-Hydroxybutanoyl-CoA <-> H+ + NADPH + Acetoacetyl-CoA  (cytosol)
   Genes: Cyan7425_4055

11. 2-Phosphoglycolate phosphohydrolase, EC 3.1.3.18
   H2O + 2-Phosphoglycolate -> H+ + Phosphate + Glycolate  (cytosol)